YTP1 (SGD:S000005181)
GO-CAM causal activity model. Organism: Saccharomyces cerevisiae S288C.

Annotated activities:
- YTP1 has no recorded molecular function [no data found: GO_REF:0000015]
- YTP1 has no recorded biological process [no data found: GO_REF:0000015]
Other statements:
- YTP1 (located in membrane) [match to sequence model: PMID 8635735]